Candidate Homo sapiens genes, from OCR of the figure and alias matching: TNF, MMP13, EPAS1

Caption: A schematic illustration showing the proposed mechanisms by which L. sakei LB-P12 ameliorates OA pathogenesis. In macrophage, L. sakei LB-P12 may inhibit the production of proinflammatory cytokines by suppressing NF-κB signaling pathway. In chondrocytes, L. sakei LB-P12 may also inhibit NF-κB signaling pathway, thereby reducing HIF-2α-mediated MMP-13 expression. Collectively, L. sakei LB-P12 may improve joint health by attenuating inflammation and preventing cartilage degradation in osteoarthritis
Paper: Latilactobacillus sakei LB-P12 Ameliorates Osteoarthritis by Reducing Cartilage Degradation and Inflammation via Regulation of NF-κB/HIF-2α Pathway. Mikyung Song, et al. J Microbiol Biotechnol. 2025;35(NA). PMC12089955, F5
Pathway figure: Proposed mechanisms of action for L. sakei LB-P12 in OA
